MNXR138193: Cytochrome c reductase menaquinol 7 3 protons

Reaction: 3 PMF (MNXM01) [side 1] + menaquinol-7 (MNXM12233) [side 1] + 2 Ferricytochrome c C42H50FeN8O6S2 (MNXM731968) [side 1] = 3 PMF (MNXM01) [side 2] + menaquinone-7 (MNXM12236) [side 1] + 2 Ferrocytochrome c C42H50FeN8O6S2 (MNXM731970) [side 1]
Not balanced or not checked. Transport between compartments.

The same reaction in each source database:
- BiGG CYOR3m (Cytochrome c reductase menaquinol 7 3 protons): 3 H+ [extracellular] + 2 Ferrocytochrome c C42H50FeN8O6S2 [cytosol] + Menaquinone 7 C46H64O2 [cytosol] = H+ [cytosol] + 2 Ferricytochrome c C42H50FeN8O6S2 [cytosol] + Menaquinol 7 C46H66O2 [cytosol]
